Possible Homo sapiens genes, matched automatically to the figure's text: SMAD2, SMAD3, SMAD4, CCNB1, CDK1

Caption: A model for Kv1.3-mediated signaling pathway in human T effector memory cell differentiation. Kv1.3 blockade by KvDN depletes the cytoplasmic Ca2+ that inhibits the activation of the CaMKII. The down-regulation of CaMKII signaling capable of preventing SMAD3 from complexing with SMAD2 leads to increased recruitment of SMAD3 into the SMAD transcriptional complex and translocation to the nucleus, which in turn results in increased p21 expression. The overexpression of p21 reduces the complex formation between Cdk1 and cyclin B1, thereby causing G2/M phase cell cycle arrest.
Paper: Functional Blockade of the Voltage-gated Potassium Channel Kv1.3 Mediates Reversion of T Effector to Central Memory Lymphocytes through SMAD3/p21cip1 Signaling. Lina Hu, et al. J Biol Chem. 2012 Jan 6;287(2):1261-1268. PMC3256849, F6
Pathway figure: A model for Kv1.3-mediated signaling pathway in human T effector memory cell differentiation
